D-dopachrome(1-) (Homo sapiens): relations recorded in HumanCyc
These relations were computed from reaction records, so a cited paper may support only one of the underlying steps.

D-dopachrome(1-) is used to produce 5,6-dihydroxyindole.